Kinetic measurements of one enzymatic reaction
Bos taurus: S-(hydroxymethyl)glutathione dehydrogenase (EC 1.1.1.284), ADH5 (Q3ZC42). Source: Substrate specificity of bovine liver formaldehyde dehydrogenase (PMID 3771532).
  forward direction; tissue liver; pH 8; concentration(Formaldehyde) 0.0012 M, concentration(NAD+) 0.00067 M, Km(Formaldehyde) 1.4e-05 to 1.5e-05 M, concentration(Reduced glutathione) 0.001 M, Vmax 5e-05 to 5.667e-05 mol s^-1 g^-1
Candida boidinii: S-(hydroxymethyl)glutathione dehydrogenase (EC 1.1.1.284), Q8J0F1. Source: Purification and properties of formaldehyde dehydrogenase and formate dehydrogenase from Candida boidinii (PMID 1248477).
  forward direction; pH 8, 30 °C; concentration(Formaldehyde) 0 to 0.00097 M, Km(Formaldehyde) 0.00025 M, Km(NAD+) 9e-05 M, concentration(NAD+) 0 to 0.001 M, concentration(Reduced glutathione) 0 to 0.002 M, Km(Reduced glutathione) 0.00013 M
  forward direction; inhibited by Zn2+
Homo sapiens: S-(hydroxymethyl)glutathione dehydrogenase (EC 1.1.1.284).
  forward direction; rate law Michaelis-Menten; pH 8, 25 °C; Vmax 5e-05 katal g^-1, concentration(Formaldehyde) 0 to 0.001 M, Km(Formaldehyde) 4e-06 M, concentration(NAD+) 0.00125 M, concentration(Reduced glutathione) 0.001 M
Homo sapiens: S-(hydroxymethyl)glutathione dehydrogenase (EC 1.1.1.284), ADH5 (P11766). Source: A comparison of rat and human liver formaldehyde dehydrogenase (PMID 4332837).
  forward direction; tissue liver; rate law Michaelis-Menten; pH 8, 22 °C; concentration(NAD+) 0 to 0.001 M, Vmax 3.75e-06 katal g^-1, concentration(Reduced glutathione) 0.001 M, concentration(Formaldehyde) 0.00012 M, Km(NAD+) 7e-06 M
  forward direction; tissue liver; inhibited by 1,10-Phenanthroline
  forward direction; tissue liver; rate law Michaelis-Menten; pH 8, 22 °C; concentration(Formaldehyde) 0 to 0.00012 M, Vmax 3.75e-06 katal g^-1, Km(Formaldehyde) 8.7e-06 M, concentration(NAD+) 0.001 M, concentration(Reduced glutathione) 0.001 M
Rattus norvegicus: S-(hydroxymethyl)glutathione dehydrogenase (EC 1.1.1.284). Source: Purification and characterization of formaldehyde dehydrogenase from rat liver cytosol (PMID 1618737).
  forward direction; tissue liver; rate law Michaelis-Menten; pH 9.5, 25 °C; Vmax 1.917e-05 katal g^-1, concentration(Reduced glutathione) 0.001 M, concentration(NAD+) 0.001 M, Km(Formaldehyde) 5.09e-06 M, concentration(Formaldehyde) 0 to 0.00012 M
  forward direction; tissue liver; rate law Michaelis-Menten; pH 9.5, 25 °C; Vmax 1.917e-05 katal g^-1, concentration(Reduced glutathione) 0.001 M, concentration(Formaldehyde) 0.00012 M, concentration(NAD+) 0 to 0.001 M, Km(NAD+) 1.83e-06 to 2.34e-06 M
  forward direction; tissue liver; inhibited by Hg2+; concentration(Reduced glutathione) 0.001 M, concentration(NAD+) 0.001 M, concentration(Formaldehyde) 0.00012 M, concentration(Hg2+) 1e-05 M, specific enz. activity 1.417e-06 katal g^-1
  forward direction; tissue liver; inhibited by Hg2+; specific enz. activity 0 katal g^-1, concentration(Hg2+) 0.0001 M, concentration(NAD+) 0.001 M, concentration(Formaldehyde) 0.00012 M, concentration(Reduced glutathione) 0.001 M
  forward direction; tissue liver; activated by Phenobarbital; specific enz. activity 2.377e-05 katal g^-1, concentration(Formaldehyde) 0.00012 M, concentration(NAD+) 0.001 M, concentration(Phenobarbital) 0.01 M, concentration(Reduced glutathione) 0.001 M
Rattus norvegicus: S-(hydroxymethyl)glutathione dehydrogenase (EC 1.1.1.284), Adh5 (P12711). Source: Inhibition of the low-Km mitochondrial aldehyde dehydrogenase by diethyl maleate and phorone in vivo and in vitro. Implications for formaldehyde metabolism (PMID 3827870).
  forward direction; tissue liver; rate law Michaelis-Menten; pH 8, 22 °C; Km(Reduced glutathione) 9e-05 M, concentration(Reduced glutathione) 0 to 0.0005 M, concentration(Formaldehyde) 0.001 M, Vmax 8.833e-08 mol s^-1 g^-1, concentration(NAD+) 0.00067 M
Rattus norvegicus: S-(hydroxymethyl)glutathione dehydrogenase (EC 1.1.1.284), Adh5 (P12711). Source: A comparison of rat and human liver formaldehyde dehydrogenase (PMID 4332837).
  forward direction; tissue liver; rate law Michaelis-Menten; pH 8, 22 °C; concentration(Reduced glutathione) 0.001 M, concentration(NAD+) 0 to 0.001 M, concentration(Formaldehyde) 0.00012 M, Vmax 1.533e-06 katal g^-1, Km(NAD+) 1e-05 M
  forward direction; tissue liver; inhibited by Folate; concentration(NAD+) 0.001 M, specific enz. activity 0 katal g^-1, concentration(Folate) 0.0001 M, concentration(Formaldehyde) 0.00012 M, concentration(Reduced glutathione) 0.001 M
  forward direction; tissue liver; rate law Michaelis-Menten; pH 8, 22 °C; concentration(NAD+) 0.001 M, concentration(Formaldehyde) 0 to 0.00012 M, Vmax 1.533e-06 katal g^-1, Km(Formaldehyde) 7.1e-06 M, concentration(Reduced glutathione) 0.001 M

Reaction: NAD+ + Reduced glutathione + Formaldehyde <-> NADH + H+ + S-Formylglutathione (SABIO-RK)
MetaNetX Reaction: MNXR99236